Virtual Cell model, repository spatialnimbios/testcases: Vcell_membrane

cloned from 'Fig7fast' owned by user osmanjhuedu
cloned from 'CSHL 2012 Exercise 7' owned by user ion
cloned from 'CSH_2010_circadian_clock_ODEonly' owned by user les
cloned from 'CSH_2010_circadian_clock' owned by user boris
Minimal model of circadian clock, Vilar et al., PNAS (2002)

Compartments: EC; cell; PM

Species
- C [PM]: initial 16999
- A [cell]: initial 1
- AC [PM]: initial 0
- B [cell]: initial 1
- BC [PM]: initial 0
- CABC [PM]: initial 0
- AB [cell]: initial 0
- BAC [PM]: initial 0
- ABC [PM]: initial 0

Reactions
1. r1: A [cell] + C [PM] <=> AC [PM]
   rate = (((Kf * A) * C) - (Kr * AC))
   with Kf = konAC s-1.uM-1, Kr = koffAC s-1
   in PM
2. r0: B [cell] + C [PM] <=> BC [PM]
   rate = (((Kf * B) * C) - (Kr * BC))
   with Kf = mathematicakonBC s-1.uM-1, Kr = koffBC s-1
   in PM
3. r2: AC [PM] + BC [PM] <=> CABC [PM]
   rate = (((Kf * AC) * BC) - (Kr * CABC))
   with Kf = konAB_mem um2.s-1.molecules-1, Kr = koffAB s-1
   in PM
4. r3: A [cell] + B [cell] <=> AB [cell]
   rate = (((Kf * A) * B) - (Kr * AB))
   with Kf = konAB s-1.uM-1, Kr = koffAB s-1
   in cell
5. r4: AB [cell] + C [PM] <=> ABC [PM]
   rate = (((Kf * AB) * C) - (Kr * ABC))
   with Kf = mathematicakonBC s-1.uM-1, Kr = koffBC s-1
   in PM
6. r5: AB [cell] + C [PM] <=> BAC [PM]
   rate = (((Kf * AB) * C) - (Kr * BAC))
   with Kf = konAC s-1.uM-1, Kr = koffAC s-1
   in PM
7. r6: BAC [PM] + C [PM] <=> CABC [PM]
   rate = (((Kf * BAC) * C) - (Kr * CABC))
   with Kf = konBC_mem um2.s-1.molecules-1, Kr = koffBC s-1
   in PM
8. r7: ABC [PM] + C [PM] <=> CABC [PM]
   rate = (((Kf * ABC) * C) - (Kr * CABC))
   with Kf = konAC_mem um2.s-1.molecules-1, Kr = koffAC s-1
   in PM
9. r8: BC [PM] + A [cell] <=> ABC [PM]
   rate = (((Kf * BC) * A) - (Kr * ABC))
   with Kf = konAC s-1.uM-1, Kr = koffAB s-1
   in PM
10. r9: AC [PM] + B [cell] <=> BAC [PM]
   rate = (((Kf * AC) * B) - (Kr * BAC))
   with Kf = konAC s-1.uM-1, Kr = koffAB s-1
   in PM

Parameters
common_delta_A = 1 s-1; DA = 27.7 um2.s-1; DB = 39 um2.s-1; DC = 0.8 um2.s-1; commonsigma = 0.001 um; konAB = 0.05 uM-1.s-1; koffAB = 1 s-1; konAC = 2 uM-1.s-1; koffAC = 1 s-1; konBC = 2 uM-1.s-1; koffBC = 1 s-1; NA = (6.022 * (10.0 ^ 23.0)) 1
convLtoum3 = (10.0 ^ 15.0) 1; mathematicakonBC = 2 uM-1.s-1; konAB_mem = 0.041538 um2.s-1.molecules-1; konBC_mem = 1.6611 um2.s-1.molecules-1; konAC_mem = 1.6611 um2.s-1.molecules-1